MNXR137714: Dephospho-CoA transporter

Reaction: 2 PMF (MNXM01) [side 1] + 3'-dephospho-CoA (MNXM1104543) [side 1] = 2 PMF (MNXM01) [side 2] + 3'-dephospho-CoA (MNXM1104543) [side 2]
Mass and charge balanced. Transport between compartments.
Compounds:
- PMF (MNXM01; mnx:PMF), H, charge 1, SMILES [H+]
- 3'-dephospho-CoA (MNXM1104543; chebi:57328), C21H33N7O13P2S, charge -2, SMILES CC(C)(COP(=O)([O-])OP(=O)([O-])OC[C@H]1O[C@@H](N2C=NC3=C2N=CN=C3N)[C@H](O)[C@@H]1O)[C@@H](O)C(=O)NCCC(=O)NCCS

The same reaction in each source database:
- ModelSEED rxn13781 (Dephospho-CoA transporter): 2 H+ [outside] + Dephospho-CoA [outside] = 2 H+ [inside] + Dephospho-CoA [inside]
- VMH DPCOAt: 2 h [extracellular] + Dephospho-CoA [extracellular] => 2 h [cytosol] + Dephospho-CoA [cytosol]
- VMH DPCOAti: 2 h [extracellular] + Dephospho-CoA [extracellular] => 2 h [cytosol] + Dephospho-CoA [cytosol]
- VMH DPCOAtipp: 2 h [periplasm] + Dephospho-CoA [periplasm] => 2 h [cytosol] + Dephospho-CoA [cytosol]
